Epigenetic regulation by WDR5-containing histone modifying complexes

Organism: Homo sapiens
Source: Reactome R-HSA-9917777

WDR5 is a component of six histone methyltransferases and three histone acetyltransferases involved in epigenetic regulation of gene expression (reviewed in Guarnaccia and Tansey 2018).
The WDR5 histone methyltransferase complexes (KMT2 complexes) include the Mixed Lineage Leukemia (MLL) 1-4, SET1A, and SET1B. All KMT2 complexes consist of a histone methyltransferase (KMT2A, KMT2B, KMT2C, KMT2D, SETD1A, or SETD1B, respectively) and the WRAD subcomplex composed of WDR5, RBBP5, ASH2L, and DPY30. The WRAD complex regulates the enzymatic activity of histone methyltransferases and enables their recruitment to chromatin. Additional transcription cofactors associate with each KMT2 histone methyltransferase complex, enabling their functional diversification. All KMT2 complexes methylate lysine K5 of histone H3 (K4 in mature histone H3 peptides, as the initiator methionine is removed), which is associated with transcriptional activation. Different KMT2 complexes preferentially monomethylate, dimethylate, or trimethylate H3K4, depending on the presence of accessory subunits, transcriptional co-factors, and posttranslational modifications. The KMT2A and KMT2B complexes preferentially methylate H3K4 at a limited number of target gene promoters, while KMT2C and KMT2D complexes preferentially methylate H3K4 at a limited number of target gene enhancers. SETD1A and SETD1B complexes are responsible for the bulk of cellular H3K4 methylation and show less target specificity. For a detailed overview, please refer to Cho et al. 2007, Song and Kingston 2008, Patel et al. 2009, Wang et al. 2009, Takahashi et al. 2011, Couture and Skiniotis 2013, van Nuland et al. 2013, Rao and Dou 2015, Klonou et al. 2021.
WDR5 is also a component of three histone acetyltransferase complexes, GCN5-ATAC, PCAF-ATAC, and MOF/KAT8-NSL. The role of WDR5 in epigenetic regulation of gene expression through histone acetylation is under investigation (reviewed in Guarnaccia and Tansey 2018).
The KMT2C (MLL3) complex, together with the related KMT2D (MLL4) complex, is most similar to Drosophila Trr (Trithorax-related) and mediates hitone H3 lysine-4 (H3K4 - lysine 5 in nascent histone H3) monomethylation, with the establishment of the H3K4me1 epigenetic marks, at transcription enhancers throughout the human genome, with estimates ranging from approximately 12,000 to over 20,000 sites, depending on the cell type and developmental stage. While H3K4 monomethylation by MLL3 and MLL4 complexes may not be essential for expression of developmental genes, it is likely important for fine tuning of transcription levels and timing, both during normal development and in cancer. For review, please refer to Hu et al. 2013, Piunti and Shilatifard 2016, Fagan and Dingwall 2019, and Klonou et al. 2021.
Based on mouse studies, MLL3 and MLL4 complexes play an important role in adipogenesis and myogenesis. During adipogenesis, the KMT2D (MLL4) complex preferentially localizes to active enhancers, marked by the presence of mono- or dimethylated histone H3 lysine-4 (H3K4me1/2, residue K4 corresponds to residue K5 in nascent histone H3), acetylated H3 lysine-27 (H3K27ac), and the presence of RNA Pol II. KMT2D localizes to these active enhancers together with the adipogenic transcription factors CEBPB, CEBPA, and PPARG, and is especially enriched at high confidence enhancers that are both CEBP and PPARG positive (Lee et al. 2013).
Evidence (PubMed): 29385767, 31128216, 24368734, 22158900, 19556245, 34440566, 23470558, 18840606, 17500065, 25998713, 19703992, 23508102, 24081332, 27257261

Part of: Epigenetic regulation of gene expression
Sub-pathways:
- Formation of WDR5-containing histone-modifying complexes
- Epigenetic regulation of gene expression by MLL3 and MLL4 complexes

Members (sub-pathways included) (135): ABL1, ACSL1, ACSS3, ADIPOQ, AGPAT2, AJUBA, AKAP8L, ANGPTL4, ASH2L, BOD1, BOD1L1, CCNC, CD36, CDK5, CDK8, CEBPA, CIDEC, CREBBP, CXXC1, DGAT2, DPY30, DR1, ELOVL5, EP300, FABP4, GPAM, GPS2, H2AB1, H2AC14, H2AC18, H2AC20, H2AC4, H2AC6, H2AC7, H2AJ, H2AX, H2AZ2, H2BC1, H2BC11, H2BC12, H2BC12L, H2BC13, H2BC14, H2BC15, H2BC17, H2BC21, H2BC26, H2BC3, H2BC4, H2BC5, H2BC9, H3-3A, H3C1, H3C15, H4C1, HCFC1, HCFC2, HDAC3, KANSL1, KANSL2, KANSL3, KAT14, KAT2A, KAT2B, KAT8, KDM6A, KMT2A, KMT2B, KMT2C, KMT2D, LIPE, LPIN1, LPL, MBIP, MCRS1, MED1, MED10, MED12, MED13, MED14, MED16, MED17, MED20, MED23, MED24, MED27, MED30, MED31, MED4, MED6, MED7, MEN1, MGLL, NCOA1, NCOA2, NCOA3, NCOA6, NCOR1, NCOR2, NR5A2, OGT, PAGR1, PAXIP1, PDK4, PEX11A, PHF20, PHF20L1, PHLDA1, PLIN1, PLIN2, PLIN4, PNPLA2, PPARG, PPARGC1A, PPARGC1B, PSIP1, RB1, RBBP5, RXRA, SCD, SCD5, SETD1A, SETD1B, SGF29, SIRT1, TADA2A, TADA3, TASP1, TBL1X, TBL1XR1, THRSP, WDR5, WDR82, YEATS2, ZZZ3